ZKSCAN3 (zinc finger with KRAB and SCAN domains 3)
Homo sapiens, CollecTRI2

Regulator class: DNA-binding transcription factor
Content: signed links from curated resources and from text mining of abstracts (ExTRI2); counts in brackets are statements of an increase or a decrease

Activated targets (11):
- MMP2 (matrix metallopeptidase 2): ExTRI2 (2 up, 0 down); PMID 27447553, 30049438
- CCND2 (cyclin D2): ExTRI2 (3 up, 0 down); PMID 21057542
- MMP9 (matrix metallopeptidase 9): ExTRI2 (3 up, 0 down); PMID 27127149, 30049438, 27447553
- MYC (MYC proto-oncogene, bHLH transcription factor): ExTRI2; PMID 27447553
- ITGB4 (integrin subunit beta 4): ExTRI2; PMID 18940803, 32518525, 27127149
- SLCO1B3 (solute carrier organic anion transporter family member 1B3): ExTRI2; PMID 36986600
- MTOR (mechanistic target of rapamycin kinase): ExTRI2; PMID 30049438
- AKT1 (AKT serine/threonine kinase 1): ExTRI2; PMID 30049438
- BCL2 (BCL2 apoptosis regulator): ExTRI2; PMID 30049438
- CCND1 (cyclin D1): ExTRI2; PMID 30049438
- FGFR3 (fibroblast growth factor receptor 3): ExTRI2; PMID 27447553

Repressed targets (7):
- CTSB (cathepsin B): ExTRI2; PMID 34685484
- PTEN (phosphatase and tensin homolog): ExTRI2; PMID 27447553
- MAD2L2 (mitotic arrest deficient 2 like 2): ExTRI2 (0 up, 3 down); PMID 36012568
- BAX (BCL2 associated X, apoptosis regulator): ExTRI2; PMID 30049438
- WIPI2 (WD repeat domain, phosphoinositide interacting 2): ExTRI2; PMID 23434374
- MAP1LC3B (microtubule associated protein 1 light chain 3 beta): ExTRI2 (0 up, 2 down); PMID 23434374, 34502226
- TP53 (tumor protein p53): ExTRI2; PMID 27447553

Targets with no sign in the literature, given a positive sign by the database's default rules (1):
- VEGFA (vascular endothelial growth factor A): ExTRI2, NTNU Curated; PMID 18940803, 27127149
